# Polycystic kidney disease 2-like 1 protein (gene PKD2L1, UniProt Q9P0L9, HMDBP07940, locus 10q24); also called Polycystin-2 homolog, Polycystin-2L1, Polycystin-L, Polycystin-L1

Organism: Homo sapiens
Location: Membrane; Multi-pass membrane protein (Potential)
General function: Involved in calcium ion binding
Specific function: May function as a subunit of an ion channel and act as a transducer of calcium-mediated signaling
Domains: PKD_channel (PF08016)

## Associated metabolites
Calcium

## Gene Ontology
Component: cell part; membrane
Function: ion binding; cation binding; metal ion binding; binding; calcium ion binding

## References
PMID 15489334, PMID 15164054, PMID 9748274, PMID 10602992, PMID 9878261, PMID 10602361, PMID 10517637, PMID 11698076